MNXR158762: Acyl Coenzyme A:Cholesterol O-Acyltransferase

Reaction: Cholesterol-Ester-6,9,12,15,18-Tetraco + CoA = (6Z,9Z,12Z,15Z,18Z)-tetracosapentaenoyl-CoA + cholesterol
Not balanced or not checked.
Compounds:
- Cholesterol-Ester-6,9,12,15,18-Tetraco (MNXM1092248; biggM:M01472)
- CoA (MNXM727276; chebi:57287), C21H32N7O16P3S, charge -4, SMILES CC(C)(COP(=O)([O-])OP(=O)([O-])OC[C@H]1O[C@@H](N2C=NC3=C2N=CN=C3N)[C@H](O)[C@@H]1OP(=O)([O-])[O-])[C@@H](O)C(=O)NCCC(=O)NCCS
- (6Z,9Z,12Z,15Z,18Z)-tetracosapentaenoyl-CoA (MNXM1103884; chebi:74084), C45H68N7O17P3S, charge -4, SMILES CCCCC/C=C\C/C=C\C/C=C\C/C=C\C/C=C\CCCCC(=O)SCCNC(=O)CCNC(=O)[C@H](O)C(C)(C)COP(=O)([O-])OP(=O)([O-])OC[C@H]1O[C@@H](N2C=NC3=C2N=CN=C3N)[C@H](O)[C@@H]1OP(=O)([O-])[O-]
- cholesterol (MNXM726122; chebi:16113), C27H46O, charge 0, SMILES CC(C)CCC[C@@H](C)[C@H]1CC[C@H]2[C@@H]3CC=C4C[C@@H](O)CC[C@]4(C)[C@H]3CC[C@]12C

The same reaction in each source database:
- BiGG HMR_3679 (Acyl Coenzyme A:Cholesterol O-Acyltransferase): Coenzyme A + Cholesterol-Ester-6,9,12,15,18-Tetraco = Chsterol c + Tetracosapentaenoyl coenzyme A, n-6
